Kinetic measurements of one enzymatic reaction
Escherichia coli: UMP kinase (EC 2.7.4.22), pyrH (P0A7E9). Source: Escherichia coli UMP-kinase, a member of the aspartokinase family, is a hexamer regulated by guanine nucleotides and UTP (PMID 7711027).
  forward direction; cofactor Mg2+; rate law Hill Cooperativity; recombinant; pH 7.4, 30 °C; concentration(UMP) 0.001 M, S_half(UTP) 0.0003 M, Hill coefficient(UTP) 1.5 to 1.6, concentration(UTP) 0 to 0.001 M, concentration(Mg2+) 0.02 M

Reaction: UTP + UMP <-> 2 UDP (SABIO-RK)